fipronil
Drosophila melanogaster, Comparative Toxicogenomics Database, MeSH C082360

Fipronil affects the activity of protein:
- Rdl (PMID 10952672)

Fipronil binds to protein:
- Rdl (PMID 10952672)

Fipronil results in decreased activity of protein alternative form:
- Rdl (PMID 24365472)

Interactions in context:
- MDR65 gene mutant form results in increased susceptibility to fipronil (PMID 28803989)
- MDR65 mRNA results in decreased susceptibility to fipronil (PMID 28803989)
- fipronil inhibits the reaction [1-(4-ethynylphenyl)-4-propyl-2,6,7-trioxabicyclo(2.2.2)octane binds to RDL protein] (PMID 7885191)
- RDL protein mutant form results in decreased susceptibility to fipronil (PMID 16027231)
